Target: FMC1
Organism: Homo sapiens
Identifier: Q96HJ9
Protein name: Protein FMC1 homolog

Regulation collected from pathway and interaction resources:
FOXP3 (Forkhead box protein P3) regulates transcription of FMC1 [HTRIdb; PMID 20554955]

Intercellular roles and location: intracellular